Equation: (6S,9R)-vomifoliol + NAD(+) = (6S)-6-hydroxy-3-oxo-alpha-ionone + NADH + H(+)
Left side:
- (6S,9R)-vomifoliol: CHEBI:49164; formula C13H20O3, charge 0; SMILES CC1=CC(=O)CC(C)(C)[C@@]1(O)/C=C/[C@@H](C)O
- NAD(+) [NAD(1−)]: CHEBI:57540; formula C21H26N7O14P2, charge -1; SMILES NC(=O)c1ccc[n+]([C@@H]2O[C@H](COP(=O)([O-])OP(=O)([O-])OC[C@H]3O[C@@H](n4cnc5c(N)ncnc54)[C@H](O)[C@@H]3O)[C@@H](O)[C@H]2O)c1
Right side:
- (6S)-6-hydroxy-3-oxo-alpha-ionone [(6S)-dehydrovomifoliol]: CHEBI:4372; formula C13H18O3, charge 0; SMILES CC(=O)/C=C/[C@@]1(O)C(C)=CC(=O)CC1(C)C
- NADH [NADH(2−)]: CHEBI:57945; formula C21H27N7O14P2, charge -2; SMILES NC(=O)C1=CN([C@@H]2O[C@H](COP(=O)([O-])OP(=O)([O-])OC[C@H]3O[C@@H](n4cnc5c(N)ncnc54)[C@H](O)[C@@H]3O)[C@@H](O)[C@H]2O)C=CC1
- H(+) [hydron]: CHEBI:15378; formula H, charge 1; SMILES [H+]
Reaction SMILES (left to right): CC1=CC(=O)CC(C)(C)[C@@]1(O)/C=C/[C@@H](C)O.NC(=O)C1=CC=C[N+]([C@@H]2O[C@H](COP(=O)([O-])OP(=O)([O-])OC[C@H]3O[C@@H](N4C=NC5=C4N=CN=C5N)[C@H](O)[C@@H]3O)[C@@H](O)[C@H]2O)=C1>>CC(=O)/C=C/[C@@]1(O)C(C)=CC(=O)CC1(C)C.NC(=O)C1=CN([C@@H]2O[C@H](COP(=O)([O-])OP(=O)([O-])OC[C@H]3O[C@@H](N4C=NC5=C4N=CN=C5N)[C@H](O)[C@@H]3O)[C@@H](O)[C@H]2O)C=CC1.[H+]
Status: approved, chemically balanced.

Enzyme classification: EC 1.1.1.221, vomifoliol dehydrogenase
Gene Ontology function: GO:0050396 vomifoliol 4'-dehydrogenase activity
Cross-references: MetaCyc VOMIFOLIOL-4-DEHYDROGENASE-RXN; KEGG R04412
Comment: Published in: Hasegawa, S., Poling, S.M., Maier, V.P. and Bennett, R.D. Metabolism of abscisic-acid bacterial conversion to dehydrovomifoliol and vomifoliol dehydrogenase-activity. Phytochemistry 23 (1984) 2769–2771.
Rhea entry RHEA:22804.
